(S)-allantoin degradation in Escherichia coli (strain K12)

Class: Nitrogen metabolism

Member: Ureidoglycolate lyase, gene allA (b0505), UniProt P77731, EC 4.3.2.3
  (S)-ureidoglycolate = urea + glyoxylate [RHEA:11304] PMID:24107613
  Cofactors: Ni(2+)
  Evidence for the pathway: by sequence model
Member: Allantoate amidohydrolase, gene allC (b0516), UniProt P77425, EC 3.5.3.9
  allantoate + H2O + 2 H(+) = (S)-2-ureidoglycine + NH4(+) + CO2 [RHEA:27485] PMID:20038185
  Cofactors: Zn(2+)
  Regulation: Sulfate could be an allosteric effector of the enzyme that is responsible for stabilizing substrate binding. In addition, this anion effector may act as a counterion during enzyme-mediated catalysis.
  Location: Cytoplasm
  Evidence for the pathway: curator inference (PMID:10601204)
Member: Oxamate carbamoyltransferase subunit AllF, gene allF (b0518), UniProt Q47208, EC 2.1.3.5
  N-carbamoyl-2-oxoglycine + phosphate => oxamate + carbamoyl phosphate [RHEA:22984] PMID:38888336
  Cofactors: Mg(2+)
  Evidence for the pathway: experimental (PMID:38888336)
Member: Oxamate carbamoyltransferase subunit AllG, gene allG (b4572), UniProt P77129, EC 2.1.3.5
  N-carbamoyl-2-oxoglycine + phosphate => oxamate + carbamoyl phosphate [RHEA:22984] PMID:38888336
  Cofactors: Mg(2+)
  Function: Component of a carbamoyltransferase involved in the anaerobic nitrogen utilization via the assimilation of allantoin (PubMed:38888336). Catalyzes the conversion of oxalurate (N-carbamoyl-2-oxoglycine) to oxamate and carbamoyl phosphate (PubMed:38888336).
  Evidence for the pathway: experimental (PMID:38888336)
Member: Oxamate carbamoyltransferase subunit AllH, gene allH (b0520), UniProt P0AAS5, EC 2.1.3.5
  N-carbamoyl-2-oxoglycine + phosphate => oxamate + carbamoyl phosphate [RHEA:22984] PMID:38888336
  Cofactors: Mg(2+)
  Evidence for the pathway: experimental (PMID:38888336)
Member: Carbamate kinase, gene allK (b0521), UniProt P37306, EC 2.7.2.2
  carbamoyl phosphate + ADP + H2O + H(+) => hydrogencarbonate + NH4(+) + ATP [RHEA:10152] PMID:36384810
  carbamoyl phosphate + ADP => carbamate + ATP [RHEA:30755] PMID:36384810
  carbamate + H2O + H(+) => hydrogencarbonate + NH4(+) [RHEA:57716] PMID:36384810
  Location: Cytoplasm
  Function: Kinase involved in the anaerobic nitrogen utilization via the assimilation of allantoin (PubMed:36384810). Catalyzes the transfer of a phosphate group from carbamoyl phosphate to ADP to produce ATP and leave carbamate, which spontaneously hydrolyzes to ammonia and hydrogencarbonate (PubMed:36384810).
  Evidence for the pathway: curator inference (PMID:36384810)

Sub-pathway: allantoate from (S)-allantoin
Step 1 of 1: Allantoinase, gene allB (b0512), UniProt P77671, EC 3.5.2.5
  (S)-allantoin + H2O = allantoate + H(+) [RHEA:17029] PMID:11092864
  Cofactors: Zn(2+), Ni(2+), Co(2+), Mn(2+)
  Regulation: Severely inhibited by copper, and competitively inhibited by dithiothreitol (DTT). Zinc concentrations above 2.5 mM and cobalt or nickel concentrations above 1 mM are inhibitors.

Sub-pathway: oxalurate from (S)-ureidoglycolate
Step 1 of 1: Ureidoglycolate dehydrogenase (NAD(+)), gene allD (b0517), UniProt P77555, EC 1.1.1.350
  (S)-ureidoglycolate + NAD(+) = N-carbamoyl-2-oxoglycine + NADH + H(+) [RHEA:15329] PMID:23284870
  Location: Cytoplasm
  Evidence for the pathway: curator inference (PMID:10601204)
